# Clstn1
Organism: Mus musculus
Protein name: Calsyntenin-1

Ligands in cell-cell communication lists:
- Fbn1 (Fibrillin-1): listed by NicheNet v1; predicted
- Nrxn1 (Neurexin-1): listed by CellChatDB v2; NRXN signalling; cell-cell contact; PMID 32434929
- Nrxn2 (Neurexin-2): listed by CellChatDB v2; NRXN signalling; cell-cell contact; PMID 32434929